A human signalling or metabolic network element (an asterisk marks a variant)

Definition
(RBX1+CUL3+KLHL16)+UBE2D1 -> (NEFL,NEFM,NEFH,VIM)

Steps
1) (RBX1+CUL3+KLHL16)+UBE2D1 ((RBX1+CUL3+GAN)+UBE2D1) activates (NEFL,NEFM,NEFH,VIM).

Genes
RBX1; ring-box 1 (GeneID 9978)
CUL3; cullin 3 (GeneID 8452)
GAN; gigaxonin (GeneID 8139)
UBE2D1; ubiquitin conjugating enzyme E2 D1 (GeneID 7321)
NEFL; neurofilament light chain (GeneID 4747)
NEFM; neurofilament medium chain (GeneID 4741)
NEFH; neurofilament heavy chain (GeneID 4744)
VIM; vimentin (GeneID 7431)

This network is Neurofilament regulation, ubiqutination by Gigaxonin.
KEGG network element N01855, Homo sapiens
Type: Reference

Network maps
Cytoskeleton in neurons (nt06541)

References
van Asperen JV et al. Neurofilaments: Novel findings and future challenges. Curr Opin Cell Biol 87:102326 (2024) doi:10.1016/j.ceb.2024.102326
Bomont P. The dazzling rise of neurofilaments: Physiological functions and roles as biomarkers. Curr Opin Cell Biol 68:181-191 (2021) doi:10.1016/j.ceb.2020.10.011
Mahammad S et al. Giant axonal neuropathy-associated gigaxonin mutations impair intermediate filament protein degradation. J Clin Invest 123:1964-75 (2013) doi:10.1172/JCI66387
